Ligand: TIMP2
Organism: Homo sapiens
Protein name: Metalloproteinase inhibitor 2

Receptors in cell-cell communication lists:
ITGA3 (Integrin alpha-3): listed by CellTalkDB, Cellinker (via LIANA), ConnectomeDB2025, EMBRACE (via LIANA), LIANA consensus, LRdb, NicheNet v2, OmniPath ligrecextra, Ramilowski 2015, connectomeDB2020, iTALK; secreted ligand; literature supported; PMID 12887919, 16326706
ITGB1 (Integrin beta-1): listed by CellTalkDB, Cellinker (via LIANA), ConnectomeDB2025, EMBRACE (via LIANA), LIANA consensus, LRdb, NicheNet v2, OmniPath ligrecextra, Ramilowski 2015, connectomeDB2020, iTALK; secreted ligand; literature supported; PMID 16326706, 12887919
CD44 (CD44 antigen): listed by CellTalkDB, LIANA consensus, NicheNet v2; PMID 14871815
MMP2 (72 kDa type IV collagenase): listed by ConnectomeDB2025, NicheNet v2; PMID 12755684, 14631378
ITGA3+ITGB1: listed by ICELLNET v2; Cell adhesion; PMID 12887919
LRP2 (Low-density lipoprotein receptor-related protein 2): listed by NicheNet v2
MMP14 (Matrix metalloproteinase-14): listed by ConnectomeDB2025; PMID 18055817